Adenosylcobalamin biosynthesis in Magnetococcus marinus (strain ATCC BAA-1437 / JCM 17883 / MC-1)

Class: Cofactor biosynthesis

Sub-pathway: cob(II)yrinate a,c-diamide from sirohydrochlorin (anaerobic route)
Step 10 of 10: Cobyrinate a,c-diamide synthase, gene cbiA (Mmc1_1703), UniProt A0L8B9, EC 6.3.5.11
  cob(II)yrinate + 2 L-glutamine + 2 ATP + 2 H2O = cob(II)yrinate a,c diamide + 2 L-glutamate + 2 ADP + 2 phosphate + 2 H(+) [RHEA:26289]
  Cofactors: Mg(2+)
  Function: Catalyzes the ATP-dependent amidation of the two carboxylate groups at positions a and c of cobyrinate, using either L-glutamine or ammonia as the nitrogen source.
  Evidence for the pathway: by sequence model
